Pathway: phosphatidylcholine biosynthesis
Organism: Aspergillus nidulans (strain FGSC A4 / ATCC 38163 / CBS 112.46 / NRRL 194 / M139) (Emericella nidulans)

Class: Phospholipid metabolism

Member: Phosphatidylethanolamine N-methyltransferase, gene choA, UniProt Q5BBC6, EC 2.1.1.17
  a 1,2-diacyl-sn-glycero-3-phosphoethanolamine + S-adenosyl-L-methionine = a 1,2-diacyl-sn-glycero-3-phospho-N-methylethanolamine + S-adenosyl-L-homocysteine + H(+) [RHEA:11164]
  Location: Endoplasmic reticulum membrane; Multi-pass membrane protein
  Function: Catalyzes the first step of the methylation pathway of phosphatidylcholine biosynthesis, the SAM-dependent methylation of phosphatidylethanolamine (PE) to phosphatidylmonomethylethanolamine (PMME).
  Evidence for the pathway: curator inference (PMID:376401)
Member: Phosphatidyl-N-methylethanolamine N-methyltransferase, gene choC, UniProt C8VRV0, EC 2.1.1.71
  a 1,2-diacyl-sn-glycero-3-phospho-N-methylethanolamine + S-adenosyl-L-methionine = a 1,2-diacyl-sn-glycero-3-phospho-N,N-dimethylethanolamine + S-adenosyl-L-homocysteine + H(+) [RHEA:32735]
  a 1,2-diacyl-sn-glycero-3-phospho-N,N-dimethylethanolamine + S-adenosyl-L-methionine = a 1,2-diacyl-sn-glycero-3-phosphocholine + S-adenosyl-L-homocysteine + H(+) [RHEA:32739]
  Location: Endoplasmic reticulum membrane; Multi-pass membrane protein. Mitochondrion membrane; Multi-pass membrane protein
  Function: Catalyzes the second two steps of the methylation pathway of phosphatidylcholine biosynthesis, the SAM-dependent methylation of phosphatidylmonomethylethanolamine (PMME) to phosphatidyldimethylethanolamine (PDME) and of PDME to phosphatidylcholine (PC).
  Evidence for the pathway: curator inference (PMID:376401)
